Organism: Clostridium botulinum (strain Langeland / NCTC 10281 / Type F)

Member: Elongation factor P, gene efp (CLI_1961), UniProt A7GEK9
  Location: Cytoplasm
  Function: Involved in peptide bond synthesis. Stimulates efficient translation and peptide-bond synthesis on native or reconstituted 70S ribosomes in vitro. Probably functions indirectly by altering the affinity of the ribosome for aminoacyl-tRNA, thus increasing their reactivity as acceptors for peptidyl transferase.
  Evidence for the pathway: by sequence model

Pathway: polypeptide chain elongation (protein biosynthesis) in Clostridium botulinum (strain Langeland / NCTC 10281 / Type F).
